Organism: Lavandula pedunculata subsp. lusitanica (French lavender)

Member: (-)-endo-fenchol synthase, chloroplastic, gene FENS, UniProt T1RRR9, EC 4.2.3.10, 4.2.3.-
  (2E)-geranyl diphosphate => alpha-pinene + diphosphate [RHEA:25662] PMID:24943828
  (2E)-geranyl diphosphate + H2O => (1S,2S,4R)-endo-fenchol + diphosphate [RHEA:20565] PMID:24943828
  (2E)-geranyl diphosphate => limonene + diphosphate [RHEA:68640] PMID:24943828
  Cofactors: Mg(2+), Mn(2+)
  Location: Plastid, chloroplast
  Evidence for the pathway: experimental (PMID:24943828)
Member: Germacrene A synthase, gene GEAS, UniProt T1RRI5, EC 4.2.3.-
  (2E,6E)-farnesyl diphosphate => germacrene A + diphosphate [RHEA:25452] PMID:24943828
  (2E,6E)-farnesyl diphosphate => (1S,2S,4R)-beta-elemene + diphosphate [RHEA:68712] PMID:24943828
  Cofactors: Mg(2+), Mn(2+)
  Location: Plastid, chloroplast
  Function: Sesquiterpene synthase involved in the biosynthesis of volatile compounds widely used in aromatherapy and folk medicine, and present in culinary herbs (PubMed:24943828). Mediates the conversion of (2E,6E)-farnesyl diphosphate (FPP) into germacrene A and beta-elemene (PubMed:24943828). Not able to use (2E)-geranyl diphosphate (GPP) as substrate (PubMed:24943828).
  Evidence for the pathway: experimental (PMID:24943828)
Member: Alpha pinene synthase, chloroplastic, gene PINS, UniProt T1RR71, EC 4.2.3.-
  (2E)-geranyl diphosphate => alpha-pinene + diphosphate [RHEA:25662] PMID:24943828
  Cofactors: Mg(2+), Mn(2+)
  Location: Plastid, chloroplast
  Evidence for the pathway: experimental (PMID:24943828)

Pathway: terpenoid biosynthesis (secondary metabolite biosynthesis) in Lavandula pedunculata subsp. lusitanica (French lavender).
